Twf2 (MGI:MGI:1346078)
GO-CAM causal activity model. Organism: Mus musculus.

Annotated activities:
- Twf2 has ATP binding [sequence orthology: PMID 10406962]
- Twf2 acts causally upstream of or within intracellular signal transduction [sequence orthology: PMID 10406962]
- Twf2 has protein kinase C binding [sequence orthology: PMID 10406962]
Other statements:
- Twf2 (located in cytoplasm) [sequence orthology: PMID 10406962]